Reaction: L-arginyl group + a tRNAArg = an L-arginyl-[tRNAArg] + General-Protein-Substrates
Not balanced or not checked.

The same reaction in each source database:
- ModelSEED: Charged-ARG-tRNAs + General-Protein-Substrates = ARG-tRNAs + Protein-N-terminal-L-Arginine

Names: arginyltransferase
EC numbers: 2.3.2.8 (arginyltransferase)
Source identifiers: ModelSEED rxn40949
MetaNetX MNXR183763
